References for The TM9 or Phg1 Targeting Receptor (Phg1) Family (TC 8.A.74)
============================================================

Arias-Aragón, F., E. Robles-Lanuza, &.#.1.9.3.;. Sánchez-Gómez, A. Martinez-Mir, and F.G. Scholl. (2025). Analysis of neurexin-neuroligin complexes supports an isoform-specific role for β-neurexin-1 dysfunction in a mouse model of autism. Mol Brain 18: 20.
Connor, S.A. and T.J. Siddiqui. (2023). Synapse organizers as molecular codes for synaptic plasticity. Trends Neurosci. [Epub: Ahead of Print]
Gery, S., D. Yin, D. Xie, K.L. Black, and H.P. Koeffler. (2003). TMEFF1 and brain tumors. Oncogene 22: 2723-2727.
Hudlikar, R.R., D. Sargsyan, W. Li, R. Wu, M. Zheng, and A.N. Kong. (2021). Epigenomic, Transcriptomic, and Protective Effect of Carotenoid Fucoxanthin in High Glucose-Induced Oxidative Stress in Mes13 Kidney Mesangial Cells. Chem Res Toxicol. [Epub: Ahead of Print]
Huzé, C., S. Bauché, P. Richard, F. Chevessier, E. Goillot, K. Gaudon, A. Ben Ammar, A. Chaboud, I. Grosjean, H.A. Lecuyer, V. Bernard, A. Rouche, N. Alexandri, T. Kuntzer, M. Fardeau, E. Fournier, A. Brancaccio, M.A. Rüegg, J. Koenig, B. Eymard, L. Schaeffer, and D. Hantaï. (2009). Identification of an agrin mutation that causes congenital myasthenia and affects synapse function. Am J Hum Genet 85: 155-167.
Koppel, N., M.B. Friese, H.L. Cardasis, T.A. Neubert, and S.J. Burden. (2019). Vezatin is required for the maturation of the neuromuscular synapse. Mol. Biol. Cell 30: 2571-2583.
Lee, S.J., T. Uemura, T. Yoshida, and M. Mishina. (2012). GluRδ2 assembles four neurexins into trans-synaptic triad to trigger synapse formation. J. Neurosci. 32: 4688-4701.
Lok, H.C. and J.B. Kwok. (2021). The Role of White Matter Dysfunction and Leukoencephalopathy/Leukodystrophy Genes in the Aetiology of Frontotemporal Dementias: Implications for Novel Approaches to Therapeutics. Int J Mol Sci 22:.
Matsuda, K. (2016). Synapse organization and modulation via C1q family proteins and their receptors in the central nervous system. Neurosci Res. [Epub: Ahead of Print]
Perrin, J., M. Le Coadic, A. Vernay, M. Dias, N. Gopaldass, H. Ouertatani-Sakouhi, and P. Cosson. (2015). TM9 family proteins control surface targeting of glycine-rich transmembrane domains. J Cell Sci 128: 2269-2277.
Vaags, A.K., A.C. Lionel, D. Sato, M. Goodenberger, Q.P. Stein, S. Curran, C. Ogilvie, J.W. Ahn, I. Drmic, L. Senman, C. Chrysler, A. Thompson, C. Russell, A. Prasad, S. Walker, D. Pinto, C.R. Marshall, D.J. Stavropoulos, L. Zwaigenbaum, B.A. Fernandez, E. Fombonne, P.F. Bolton, D.A. Collier, J.C. Hodge, W. Roberts, P. Szatmari, and S.W. Scherer. (2012). Rare deletions at the neurexin 3 locus in autism spectrum disorder. Am J Hum Genet 90: 133-141.
Wang, Z., Y. Tao, C. Song, P. Liu, C. Wang, Y. Li, W. Cui, K. Xie, L. Zhang, and G. Wang. (2020). Spinal hevin mediates membrane trafficking of GluA1-containing AMPA receptors in remifentanil-induced postoperative hyperalgesia in mice. Neurosci Lett 722: 134855.
Zhang, W., A.S. Coldefy, S.R. Hubbard, and S.J. Burden. (2011). Agrin binds to the N-terminal region of Lrp4 protein and stimulates association between Lrp4 and the first immunoglobulin-like domain in muscle-specific kinase (MuSK). J. Biol. Chem. 286: 40624-40630.
Zhao, Y., J. Yu, A. Huang, Q. Yang, G. Li, Y. Yang, and Y. Chen. (2023). ROS impairs tumor vasculature normalization through an endocytosis effect of caveolae on extracellular SPARC. Cancer Cell Int 23: 152.